5 reactions in ModelSEED biochemistry, ordered through shared intermediates.

1. GDP-D-mannose:NAD+ 6-oxidoreductase (rxn00638): H2O + 2 NAD + GDP-mannose <=> 2 NADH + 3 H+ + GDP-D-mannuronate. EC 1.1.1.132
2. RXN-9839.c (rxn25878): GDP-D-mannuronate + GDP-guluronate <=> ALGINATE
3. GDP-D-mannuronate:alginate D-mannuronyltransferase (rxn06318): GDP => GDP-D-mannuronate. EC 2.4.1.33
4. unnamed reaction (rxn45557): GDP-D-mannuronate <=> GDP + H+ + Poly-beta-D-Mannuronate. EC 2.4.1.33
5. unnamed reaction (rxn44849): Poly-beta-D-Mannuronate <=> ALGINATE. EC 5.1.3.37

Name of this MetaCyc pathway: alginate biosynthesis I (algal)
Classes: Alginate Biosynthesis; Polysaccharide Biosynthesis; Glycan Biosynthesis; Glycan Pathways; Carbohydrate Biosynthesis
Contained in: alginate biosynthesis II (bacterial)